One lipid class (a kind of alpha-L-fucosyl-(1->2)-beta-D-galactosyl-(1->3)-beta-D-N-acetylgalactosaminyl-(1->4)-[alpha-N-acetylneuraminosyl-(2->3)]-beta-D-galactosyl-(1->4)-beta-D-glucosyl-(11')-ceramide), from SwissLipids.
SMILES: O([C@@H]1[C@H](O[C@@H](OC[C@@H]([C@@H](/C=C/CCCCCCCCCCCCCCC)O)NC(*)=O)[C@@H]([C@H]1O)O)CO)[C@H]2[C@@H]([C@H]([C@H]([C@H](O2)CO)O[C@H]3[C@@H]([C@H]([C@H]([C@H](O3)CO)O)O[C@H]4[C@@H]([C@H]([C@H]([C@H](O4)CO)O)O)O[C@@H]5O[C@H]([C@H]([C@H]([C@@H]5O)O)O)C)NC(C)=O)O[C@@]6(C[C@@H]([C@H]([C@@](O6)([C@@H]([C@@H](CO)O)O)[H])NC(C)=O)O)C(=O)[O-])O

This is Ganglioside Fuc-GM1(d20:1(4E)).